Pathway figure: A Possible Role for the Striatum in the Pathogenesis of the Cognitive Symptoms of Schizophrenia
Paper: A Possible Role for the Striatum in the Pathogenesis of the Cognitive Symptoms of Schizophrenia. Eleanor H. Simpson, et al. Neuron. ;65(5):585-596. PMC4929859, Figure 3

Caption: (A) Heterosynaptic inhibition of corticostriatal terminals. It has been shown that activation of D2 receptors at the presynaptic terminal of the incoming cortical projections inhibits corticostriatal glutamate release. Heterosynaptic inhibition is selective for the least active terminals, thereby filtering out less active inputs (). Because PET imaging does not have the resolution to determine which exact cells contribute to the elevated binding potential of D2 receptors in the striatum, D2 receptors could be upregulated in the corticostriatal terminals. This in combination with increased dopamine release may lead to a hypereffective heterosynaptic inhibition that may prevent the transmission of important cognitive information from the cortex to the striatum.(B) Inhibition of medium spiny neurons of the direct pathway. Both D1 and D2 receptors are present on medium spiny neurons, which represent 95% of striatal neurons and are the main output neurons of the striatum. D1 receptors are preferentially present on medium spiny neurons that project directly to the substantia nigra pars reticularis and the internal segment of the globus pallidus. D1 receptor activation enhances excitability of these cells. In contrast, D2 receptors are preferentially expressed on medium spiny neurons that project indirectly to the substantia nigra pars reticularis and the internal segment of the globus pallidus. D2 receptor activation reduces excitability of these cells (). Upregulation of D2 receptors may therefore affect the balance between direct and indirect pathways and alter the striatal output of the incoming cortical information.(C) Global inhibition of medium spiny neurons. Activation of D2 receptors on the cholinergic interneurons diminishes acetylcholine release from these cells. The released acetylcholine affects glutamatergic and dopaminergic terminals. Acetylcholine generally enhances the glutamatergic excitation of medium spiny neurons (). Increased activation of D2 receptors on cholinergic interneurons may therefore globally reduce the excitability of the striatum. Although the mechanism for the reduced metabolic activity observed in patients with schizophrenia is unknown, reduced cholinergic activity could be a contributing factor. MSN, medium spiny neuron; ChAT, choline-acetyl-transferase as a marker for cholinergic interneurons; GLU, glutamate; DA, dopamine.
